Category: NineTeen complex
Organism: Homo sapiens
Source: HGNC, mainclass

Members (6):
BCAS2, CDC5L, CTNNBL1, CWC15, PLRG1, PRPF19